Reaction: 3-hydroxysuberic acid (MNXM36556) [side 1] = 3-hydroxysuberic acid (MNXM36556) [side 2]
Mass and charge balanced. Transport between compartments.
Compounds:
- 3-hydroxysuberic acid (MNXM36556; chebi:70766), C8H14O5, charge 0, SMILES O=C(O)CCCCC(O)CC(=O)O

The same reaction in each source database:
- BiGG: 3-Hydoxy-Suberic Acid [extracellular] = 3-Hydoxy-Suberic Acid [cytosol]
- BiGG: 3-Hydoxy-Suberic Acid [cytosol] = 3-Hydoxy-Suberic Acid [peroxisome]
- BiGG: 3-Hydoxy-Suberic Acid [model boundary] = 3-Hydoxy-Suberic Acid [extracellular]
- VMH: 3-Hydoxy-Suberic Acid [cytosol] => 3-Hydoxy-Suberic Acid [extracellular]
- VMH: 3-Hydoxy-Suberic Acid [peroxisome] => 3-Hydoxy-Suberic Acid [cytosol]

Names: Transport of 3-Hydoxy-Suberic Acid, Extracellular; Transport of 3-Hydoxy-Suberic Acid, Peroxisomal; Exchange of 3-Hydoxy-Suberic Acid

Source identifiers: BiGG 3OHSUBACte, BiGG 3OHSUBACtxc, BiGG EX_3ohsubac_e, VMH 3OHSUBACte, VMH 3OHSUBACtxc
MetaNetX MNXR156376
